A human signalling or metabolic network element (an asterisk marks a variant)

Definition
AMH -> (AMHR2+(ACVR1,BMPR1A,BMPR1B)) -> (SMAD1,SMAD5,SMAD9) == SMAD4

Steps
1. AMH activates (AMHR2+(ACVR1,BMPR1A,BMPR1B)) (AMHR2+(ACVR1, BMPR1A, BMPR1B)).
2. (AMHR2+(ACVR1,BMPR1A,BMPR1B)) activates (SMAD1,SMAD5,SMAD9).
3. (SMAD1,SMAD5,SMAD9) forms a complex with SMAD4.

Genes
- AMH; anti-Mullerian hormone (GeneID 268)
- AMHR2; anti-Mullerian hormone receptor type 2 (GeneID 269)
- ACVR1; activin A receptor type 1 (GeneID 90)
- BMPR1A; bone morphogenetic protein receptor type 1A (GeneID 657)
- BMPR1B; bone morphogenetic protein receptor type 1B (GeneID 658)
- SMAD1; SMAD family member 1 (GeneID 4086)
- SMAD5; SMAD family member 5 (GeneID 4090)
- SMAD9; SMAD family member 9 (GeneID 4093)
- SMAD4; SMAD family member 4 (GeneID 4089)

The network described above: AMH signaling pathway
KEGG network element N01454, Homo sapiens
Type: Reference

Network maps
- TGFB signaling (nt06507)

Pathways
- TGF-beta signaling pathway (hsa04350)

References
- di Clemente N et al. Components of the anti-Mullerian hormone signaling pathway in gonads. Mol Cell Endocrinol 211:9-14 (2003) doi:10.1016/j.mce.2003.09.005
- Umer S et al. AMH: Could It Be Used as A Biomarker for Fertility and Superovulation in Domestic Animals? Genes (Basel) 10:E1009 (2019) doi:10.3390/genes10121009
